MAP kinase-activated protein kinase 5 (gene MAPKAPK5, UniProt Q8IW41, HMDBP01196, locus 12q24.13); also called MAPK-activated protein kinase 5, MAPKAP kinase 5, MAPKAPK-5, p38-regulated/activated protein kinase

Organism: Homo sapiens
EC: 2.7.11.1
Location: Nucleus; Cytoplasm (Probable)
General function: Involved in protein kinase activity
Specific function: Mediates stress-induced small heat shock protein 27 phosphorylation
Domains: Pkinase (PF00069)

Associated metabolites
Calcium; Adenosine triphosphate; ADP

Gene Ontology
Function: purine nucleoside binding; protein serine/threonine kinase activity; protein kinase activity; binding; catalytic activity; transferase activity, transferring phosphorus-containing groups; nucleoside binding; adenyl nucleotide binding; adenyl ribonucleotide binding; atp binding; kinase activity; transferase activity
Process: metabolic process; phosphate metabolic process; phosphorylation; phosphorus metabolic process; protein amino acid phosphorylation; cellular metabolic process

References
PMID 14702039, PMID 15489334, PMID 18669648, PMID 19690332, PMID 19413330, PMID 17974005, PMID 17344846, PMID 9628874, PMID 10708586